Dct (MGI:MGI:102563)
Organism: Mus musculus
Type: Gene Ontology causal activity model

Annotated activities:
- Dct has dopachrome isomerase activity [mutant phenotype: PMID 1537334]
- Dct acts causally upstream of or within ventricular zone neuroblast division (occurs in brain subventricular zone; input neuroblast (sensu Vertebrata)) [mutant phenotype: PMID 16857183]
- Dct acts causally upstream of or within positive regulation of neuroblast proliferation [mutant phenotype: PMID 16857183]
- Dct acts causally upstream of or within pigmentation [mutant phenotype: PMID 1537334]
- Dct acts causally upstream of or within cell development (occurs in melanocyte; occurs in skin) [mutant phenotype: PMID 15060160]
- Dct acts causally upstream of or within ventricular zone neuroblast division (occurs in cerebral cortex ventricular layer; input neuroblast (sensu Vertebrata)) [mutant phenotype: PMID 16857183]
- Dct acts causally upstream of or within melanin biosynthetic process [mutant phenotype: PMID 7665913]
- Dct acts causally upstream of or within developmental pigmentation [mutant phenotype: PMID 15060160]